N(6)-(3-O-phospho-D-fructosyl)-L-lysyl-[protein] (cpd42877) in ModelSEED biochemistry

Formed in:
- ATP + N(6)-(D-fructosyl)-L-lysyl-[protein] <=> ADP + H+ + N(6)-(3-O-phospho-D-fructosyl)-L-lysyl-[protein] (rxn54740)
Consumed in:
- H2O + N(6)-(3-O-phospho-D-fructosyl)-L-lysyl-[protein] <=> Phosphate + 3-deoxyglucosone + L-lysyl-[protein] (rxn54741)